midecamycin
Homo sapiens, Comparative Toxicogenomics Database, MeSH C026483

Midecamycin results in decreased activity of protein:
- ABCB11, ABCC2 (PMID 15618715)

Midecamycin results in increased expression of mRNA:
- FOS (PMID 32454074)

Midecamycin results in increased expression of protein:
- FOS (PMID 32454074)

Effects on cell and tissue processes:
- midecamycin results in decreased cellular metabolic process, in Liver, Cell Line (PMID 32454074)
